A compound

Properties
Formula: C14H26N2O10
Exact mass: 382.1587
Mol weight: 382.36

Reactions
Chitobiose + H2O <=> this compound + Acetate (R11889, EC 3.5.1.105)

Name of this compound: N-Acetyl-beta-D-glucosaminyl-(1->4)-D-glucosamine
KEGG compound C21747

Cross-references
PubChem: 354264341
